CCDST (Homo sapiens): relations recorded in Comparative Toxicogenomics Database

CCDST is affected by BKM120 [PMID 36139627]; Lactic Acid [PMID 30851411]; benzo[a]pyrene [PMID 32234424]; sodium arsenite [PMID 29301061]; sotorasib [PMID 36139627]; trametinib [PMID 36139627].